citronellol
Homo sapiens, Comparative Toxicogenomics Database, MeSH C007078

Citronellol results in decreased activity of protein:
- ABCB1 (PMID 15890377)
- HTR3A (PMID 26456648)

Citronellol binds to protein:
- OR1A1, OR1A2 (PMID 17601748)

Citronellol results in increased activity of protein:
- PPARA, PPARG (PMID 21597168)

Interactions in context:
- citronellol inhibits the reaction [ABCB1 protein results in increased uptake of Digoxin] (PMID 16904803)
- [citronellol results in decreased activity of ABCB1 protein] which results in decreased export of Digoxin (PMID 15890377)
- citronellol inhibits the reaction [PPARG protein results in increased expression of PTGS2 mRNA] (PMID 21597168)
- citronellol inhibits the reaction [Lipopolysaccharides results in increased expression of PTGS2 mRNA] (PMID 21597168)
- citronellol binds to and results in increased activity of TRPV1 protein (PMID 20686244)

Effects on cell and tissue processes:
- citronellol results in increased positive regulation of calcium ion import across plasma membrane, in Hepatocytes, Cell Line, Tumor (PMID 25513961)
- citronellol inhibits the reaction [TNF protein results in increased positive regulation of neutrophil aggregation], in Neutrophils (PMID 14668091)
